Regulon: DVU2894 regulon
Organism: Desulfovibrio vulgaris Hildenborough
Source: RegPrecise 3
Regulator type: Transcription factor
Size: 8 genes in 3 operons
Method: comparative genomics reconstruction; positions are relative to the first gene's start codon
Biological process: Motility
Regulator family: Fis
Regulator locus tag: DVU2894
Regulog: DVU2894 - Desulfovibrionales

Regulated operons:
Operon DVU0047-fliN-DVU0045-fliP-fliQ
  Site: CGTCATTGCCCTGACA at -381 (score 4.9)
  DVU0047: Flagellar biosynthesis protein FliL
  fliN (DVU0046): Flagellar motor switch protein FliN
  DVU0045: Flagellar biosynthesis protein FliO
  fliP (DVU0044): Flagellar biosynthesis protein FliP
  fliQ (DVU0043): Flagellar biosynthesis protein FliQ
Operon DVU0410-DVU0409
  Site: CGTCAATTCCTTGACC at -557 (score 5.2)
  DVU0410: hypothetical protein
  DVU0409: hypothetical protein
Operon flrA
  Site: TGTCATGTAATTGACA at -66 (score 5.3)
  flrA (DVU2894): sigma-54 dependent transcriptional regulator, Fis family
